NrdR - Alteromonadales
Alteromonadales, RegPrecise 3

Biological process: Deoxyribonucleotide biosynthesis
Effector: Deoxyribonucleotides
Regulator family: NrdR
Regulator type: Transcription factor
Regulation mode: repressor
Genomes: Pseudoalteromonas tunicata D2 (3 genes); Alteromonadales bacterium TW-7 (3 genes); Colwellia psychrerythraea 34H (5 genes); Idiomarina loihiensis L2TR (5 genes); Idiomarina baltica OS145 (3 genes); Pseudoalteromonas haloplanktis TAC125 (3 genes); Glaciecola sp. HTCC2999 (3 genes); Alteromonas macleodii 'Deep ecotype' (5 genes); Pseudoalteromonas atlantica T6c (3 genes)
Most common sites: CCACACTATCTTGTGA, ACACCAGATATTGTGG, CCTCACTATCTTGTGT, CCACTCTATCTTGTGA, CCCCTATATATAGTGT, ACACTATATATTGTGC

Regulated gene orthologs, most conserved first:
- nrdA (Ribonucleotide reductase of class Ia (aerobic), alpha subunit (EC 1.17.4.1)): 9 of 9 genomes (PTD2_19892, ATW7_07067, CPS_2328, IL1363, OS145_00325, PSHAa1418, GHTCC_010100006642, MADE_02125, Patl_2473)
- nrdB (Ribonucleotide reductase of class Ia (aerobic), beta subunit (EC 1.17.4.1)): 9 of 9 genomes (PTD2_19897, ATW7_07072, CPS_2327, IL1364, OS145_00330, PSHAa1417, GHTCC_010100006637, MADE_02126, Patl_2474)
- yfaE (Ferredoxin): 9 of 9 genomes (PTD2_19902, ATW7_07077, CPS_2326, IL1365, OS145_00335, PSHAa1416, GHTCC_010100006632, MADE_02127, Patl_2475)
- nrdG (Ribonucleotide reductase of class III (anaerobic), activating protein (EC 1.97.1.4)): 3 of 9 genomes (CPS_0093, IL0187, MADE_03883)
- nrdD (Ribonucleotide reductase of class III (anaerobic), large subunit (EC 1.17.4.2)): 3 of 9 genomes (CPS_0092, IL0188, MADE_03882)
